tricyclodecane-9-yl-xanthogenate
Homo sapiens, Comparative Toxicogenomics Database, MeSH C046498

Interactions in context:
- tricyclodecane-9-yl-xanthogenate inhibits the reaction [Phosphatidylinositols results in increased expression of APOA1 protein] (PMID 19013290)
- tricyclodecane-9-yl-xanthogenate inhibits the reaction [[Silicon Dioxide co-treated with ferric chloride] results in increased expression of IL1B mRNA] (PMID 28512001)
- tricyclodecane-9-yl-xanthogenate inhibits the reaction [Capsaicin results in increased activity of MAPK1 protein] (PMID 17828457)
- tricyclodecane-9-yl-xanthogenate inhibits the reaction [Capsaicin results in increased activity of MAPK3 protein] (PMID 17828457)
- tricyclodecane-9-yl-xanthogenate inhibits the reaction [Lipopolysaccharides results in increased expression of TNF mRNA] (PMID 10640779)
- tricyclodecane-9-yl-xanthogenate inhibits the reaction [Lipopolysaccharides results in increased expression of TNF protein] (PMID 10640779)
- tricyclodecane-9-yl-xanthogenate inhibits the reaction [[Silicon Dioxide co-treated with ferric chloride] results in increased expression of TNF mRNA] (PMID 28512001)

Effects on cell and tissue processes:
- tricyclodecane-9-yl-xanthogenate results in decreased apoptotic process, in Cell Line, Tumor (PMID 16571915)
